Reaction: malonyl-CoA:L-glutamine amido-ligase (AMP-forming)
KEGG reaction R09195

Equation
ATP + Malonyl-CoA + L-Glutamine + H2O <=> AMP + Diphosphate + Malonamoyl-CoA + L-Glutamate

Compounds
  H2O (C00001, H2O)
  ATP (C00002, C10H16N5O13P3)
  Diphosphate (C00013, H4P2O7)
  AMP (C00020, C10H14N5O7P)
  L-Glutamate (C00025, C5H9NO4)
  L-Glutamine (C00064, C5H10N2O3)
  Malonyl-CoA (C00083, C24H38N7O19P3S)
  Malonamoyl-CoA (C06625, C24H39N8O18P3S)

Substrate-product pairs
  L-Glutamate / L-Glutamine (RC00010)
  Malonyl-CoA / Malonamoyl-CoA (RC00010)

Enzymes
  (EC 6.3.5.-)

Orthologs
  amidotransferase (oxyD, K14244)

Comment
  The substrate of OxyD can be either malonyl-CoA or malonyl-ACP (see R11515).
